Enzyme: sepiapterin reductase (L-erythro-7,8-dihydrobiopterin-forming)
EC 1.1.1.153
Class: Oxidoreductases > Acting on the CH-OH group of donors > With NAD+ or NADP+ as acceptor
Systematic name: L-erythro-7,8-dihydrobiopterin:NADP+ oxidoreductase
Also called: SR

Reaction
* (1) L-erythro-7,8-dihydrobiopterin + NADP+ = sepiapterin + NADPH + H+
* (2) L-erythro-tetrahydrobiopterin + 2 NADP+ = 6-pyruvoyl-5,6,7,8-tetrahydropterin + 2 NADPH + 2 H+

Reactions in KEGG
* Tetrahydrobiopterin + NADP+ <=> 6-Lactoyl-5,6,7,8-tetrahydropterin + NADPH + H+ (R01813)
* 6-Lactoyl-5,6,7,8-tetrahydropterin <=> 6-(1'-Hydroxy-2'-oxopropyl)-tetrahydropterin (R11762)
* 6-(1'-Hydroxy-2'-oxopropyl)-tetrahydropterin + NADP+ <=> 6-Pyruvoyltetrahydropterin + NADPH + H+ (R11763)
* 7,8-Dihydrobiopterin + NADP+ <=> Sepiapterin + NADPH + H+ (R02975)
* Tetrahydrobiopterin + 2 NADP+ <=> 6-Pyruvoyltetrahydropterin + 2 NADPH + 2 H+ (R08208)

Substrates
* L-erythro-7,8-dihydrobiopterin; NADP+; L-erythro-tetrahydrobiopterin

Products
* sepiapterin; NADPH; H+; 6-pyruvoyl-5,6,7,8-tetrahydropterin

Pathways
* Folate biosynthesis (map00790)
* Metabolic pathways (map01100)

Comment
* This enzyme catalyses the final step in the de novo synthesis of tetrahydrobiopterin from GTP. The enzyme, which is found in higher animals and some fungi and bacteria, produces the erythro form of tetrahydrobiopterin. cf. EC 1.1.1.325, sepiapterin reductase (L-threo-7,8-dihydrobiopterin-forming).

Orthologs
* sepiapterin reductase (SPR, K00072): human SPR

History
* EC 1.1.1.153 created 1972, modified 2012

References
* Kato S. Sepiapterin reductase from horse liver: purification and properties of the enzyme. Arch Biochem Biophys 146:202-14 (1971) PMID:4401291
* Matsubara M et al. Sepiapterin reductase. Biochim Biophys Acta 122:202-12 (1966) PMID:5969298
* Werner ER et al. Synthesis and characterization of 3H-labelled tetrahydrobiopterin. Biochem J 304 ( Pt 1):189-93 (1994) PMID:7528005
* Kim YA et al. Characterization of recombinant Dictyostelium discoideum sepiapterin reductase expressed in E. coli. Mol Cells 10:405-10 (2000) PMID:10987137
